all-trans-beta-carotene + AH2 + O2 = 4-hydroxy-all-trans-beta-carotene + A + H2O
Rhea reaction RHEA:56724

Left side:
- all-trans-beta-carotene [β-carotene]: CHEBI:17579; formula C40H56, charge 0; SMILES CC1=C(/C=C/C(C)=C/C=C/C(C)=C/C=C/C=C(C)/C=C/C=C(C)/C=C/C2=C(C)CCCC2(C)C)C(C)(C)CCC1
- AH2 [hydrogen donor]: CHEBI:17499; formula H2R, charge 0; SMILES [H]*[H]
- O2 [dioxygen]: CHEBI:15379; formula O2, charge 0; SMILES O=O
Right side:
- 4-hydroxy-all-trans-beta-carotene [4-hydroxy-all-trans-β-carotene]: CHEBI:140677; formula C40H56O, charge 0; SMILES CC1=C(/C=C/C(C)=C/C=C/C(C)=C/C=C/C=C(C)/C=C/C=C(C)/C=C/C2=C(C)C(O)CCC2(C)C)C(C)(C)CCC1
- A [hydrogen acceptor]: CHEBI:13193; formula R, charge 0; SMILES *
- H2O [water]: CHEBI:15377; formula H2O, charge 0; SMILES O
Reaction SMILES (left to right): CC1=C(/C=C/C(C)=C/C=C/C(C)=C/C=C/C=C(C)/C=C/C=C(C)/C=C/C2=C(C)CCCC2(C)C)C(C)(C)CCC1.[H]*[H].O=O>>CC1=C(/C=C/C(C)=C/C=C/C(C)=C/C=C/C=C(C)/C=C/C=C(C)/C=C/C2=C(C)C(O)CCC2(C)C)C(C)(C)CCC1.*.[H]O[H]
Status: approved, chemically balanced.
Cross-references: MetaCyc RXN-16413
Comment: RHEA:56724 part of RHEA:55660

Literature: PMID:15659105
